MDM32 (SGD:S000005673)
GO-CAM causal activity model. Organism: Saccharomyces cerevisiae S288C.

Annotated activities:
- MDM32 acts in mitochondrion organization [PMID 16020778]
- MDM32 acts in mitochondrion inheritance [PMID 15631992]
- MDM32 acts in intracellular monoatomic ion homeostasis [PMID 16020778]
- MDM32 has no recorded molecular function [GO_REF:0000015]
Other statements:
- MDM32 (located in mitochondrial inner membrane) [PMID 15631992]
- MDM32 (located in mitochondrion) [PMID 14562095]